HSPD1P5 (Homo sapiens): relations recorded in Comparative Toxicogenomics Database
Pathway Commons computed the links between genes from records about chemicals. Many just mean that two genes share a chemical or a treatment in the cited papers.

HSPD1P5 has its expression controlled by INS [PMID 28628672].
HSPD1P5 is affected by 3-isobutyl-1-methyl-7H-xanthine [PMID 28628672]; 4,4'-sulfonyldiphenol [PMID 28628672]; chloropicrin [PMID 26352163]; dexamethasone [PMID 28628672]; indometacin [PMID 28628672].